Pathway figure: Major intracellular metabolic pathway requires cobalamin
Paper: Chronic Enteropathy and Vitamins in Dogs. Yu Tamura, et al. Animals (Basel). 2025 Mar;15(5). PMC11898182, F2

Caption: The major intracellular metabolic pathway requires cobalamin. In the mitochondria, adenosylcobalamin is required as a cofactor for methylmalonyl-CoA mutase, which converts L-methylmalonyl-CoA to succinyl-CoA. In the cytoplasm, methylcobalamin is required as a cofactor for methionine synthase, which converts homocysteine to methionine and 5-methylhydrofolate to tetrahydrofolate. Adapted from Toresson et al., 2019 [59]
